Protein complexes predicted from mass spectrometry experiments, hu.MAP 3.0, confidence level 2 of 6 (1 is the highest)
Organism: Homo sapiens
Each line gives the genes, then the name.

PTRHD1, GSX1 -> Complex 06829.1
RFC1, HNRNPU, USP10, FOCAD, SERBP1, DDX55, DDX1, RIOK2, LSG1, AVEN, RTRAF -> Complex 06830.1
PREPL, MRPL21 -> Complex 06831.1
NUPR1, SEMG1, SEMG2, MSS51, Q6ZV77, BHLHE23, MTIF3 -> Complex 06832.1
JUN, ATF2, FOSL2, JUNB, JUND, ATF7, ATF3, CREB5 -> Complex 06833.1
EPHA2, EPHB2, EPHA6 -> Complex 06834.1
IQSEC2, APBA2, USP20 -> Complex 06835.1
WNT2, DCAF11 -> Complex 06836.1
NAP1L1, DGKZ, NAP1L4 -> Complex 06837.1
ULBP3, SLAMF8 -> Complex 06838.1
LIN7A, MPP2, PALS2 -> Complex 06839.1
ATP8B2, SLC16A13, FIBCD1, SLC7A3, DNAJC1, CLEC2D -> Complex 06840.1
ARFIP1, GIMAP2 -> Complex 06841.1
GET1, FADS2, HSD17B2, PSEN2, ERGIC3, NSG2 -> Complex 06842.1
TET3, P78358, NUP58, NUP62CL -> Complex 06843.1
PSMC3, STKLD1 -> Complex 06844.1
B7ZAQ6, AGPAT3 -> Complex 06845.1
PRKN, CLK1, SRSF8 -> Complex 06846.1
C1orf226, AHCYL1, NOS1AP, PIP4K2A, PIP4K2B, TCOF1, GRM3, PLCD3, PNISR -> Complex 06847.1
DDX1, TSLIG2 -> Complex 06848.1
PRRT4, VAPB, DOP1A, TTC39B, ACBD4, USP33, PITPNM2, USP20 -> Complex 06849.1
STK38, MOB2, STK38L -> Complex 06850.1
CSRP2, PKDCC, ZNF100, NEUROG2, SPHK2, NEUROG3 -> Complex 06851.1
UPK2, LY75, IL10RB, TBC1D8B, INTS8 -> Complex 06852.1
FAM171A2, SDC3, EFNB2, EPHB3, EPHA5, RADIL -> Complex 06853.1
FZD7, ADGRG6 -> Complex 06854.1
TIMP3, CHSY3, CHPF2, EXTL2 -> Complex 06855.1
GPLD1, AVL9, TAFA4, TM7SF3, LRRC4B, NRXN3 -> Complex 06856.1
INSYN2A, PRUNE1 -> Complex 06857.1
SEMA4F, ABCA2, ST3GAL6 -> Complex 06858.1
SPRY2, SPRED2, ZDHHC13, ZDHHC17, AOPEP, SPRY4, PLSCR4, DNAJC5B -> Complex 06859.1
ADAM17, SCARA3, SDCCAG8, PHF21B -> Complex 06860.1
F13A1, MBNL2, ABCA12, PDLIM2, MBNL1, MBNL3 -> Complex 06861.1
RLN2, TUBA3C, PLCG2, STYX -> Complex 06862.1
GNAL, RIC8B, MAGED2 -> Complex 06863.1
USP19, AHSA1, PSEN2, IRF3 -> Complex 06864.1
SPIN2A, PLAAT4 -> Complex 06865.1
P2RX1, TMED8 -> Complex 06866.1
MAOA, MAOB -> Complex 06867.1
C1QL1, C1QL4 -> Complex 06868.1
